CDP-2,3-bis-O-(geranylgeranyl)-sn-glycerol (cpd18042) in ModelSEED biochemistry

formula C52H83N3O13P2, charge -2; SMILES CC(C)=CCC/C(C)=C/CC/C(C)=C/CC/C(C)=C/COC[C@@H](COP(=O)([O-])OP(=O)([O-])OC[C@H]1O[C@@H](n2ccc(N)nc2=O)[C@H](O)[C@@H]1O)OC/C=C(\C)CC/C=C(\C)CC/C=C(\C)CCC=C(C)C; InChIKey DCAZOLWWPLSROK-DXHGDTBASA-L

Synonyms: 5'-O-{[({[(2S)-2,3-bis{[(2E,6E,10E)-3,7,11,15-tetramethylhexadeca-2,6,10,14-tetraen-1-yl]oxy}propyl]oxy}phosphinato)oxy]phosphinato}cytidine; C20-C20 ether lipid; CDP-2,3-bis-O-geranylgeranyl-sn-glycerol; CDP-archaeol; unsaturated C20-C20 ether lipid; unsaturated C20,20 CDP-archaeol; unsaturated C20,C20 CDP-archaeol; unsaturated CDP-archaeol

KEGG C18059; MetaCyc CPD-10740; ChEBI 58838

Formed in:
- CTP + H+ + 2,3-Bis-O-(geranylgeranyl)glycerol 1-phosphate <=> PPi + CDP-2,3-bis-O-(geranylgeranyl)-sn-glycerol (rxn14345, EC 2.7.7.67)
- H2O [inside] + ATP [inside] + CDP-2,3-bis-O-(geranylgeranyl)-sn-glycerol [inside] => ADP [inside] + Phosphate [inside] + H+ [inside] + CDP-2,3-bis-O-(geranylgeranyl)-sn-glycerol [outside] (rxn18193, EC 3.6.3.1)
Consumed in:
- Inositol 3-phosphate + CDP-2,3-bis-O-(geranylgeranyl)-sn-glycerol <=> CMP + H+ + AIP (rxn21230)
- L-Serine + CDP-2,3-bis-O-(geranylgeranyl)-sn-glycerol <=> CMP + H+ + archaetidylserine (rxn25971, EC 2.7.8.38)
- DL-Glyceryl 1-phosphate + CDP-2,3-bis-O-(geranylgeranyl)-sn-glycerol <=> CMP + H+ + archaetidylglycerol phosphate (rxn42257)